(4S)-carvone biosynthesis

Organisms with evidence: Carum carvi, Schizonepeta tenuifolia
Source: PlantCyc 17.0

Reaction steps:
1. geranyl pyrophosphate => (4R)-limonene + pyrophosphate (EC 4.2.3.20; 4.2.3.20-RXN)
   enzyme: (4R)-limonene synthase [Schizonepeta tenuifolia], encoded by 4RLS; evidence: PMID 11305598. Note: The cDNA encoding a (4R)-limonene synthase (4RLS) was cloned by a reverse genetic approach from Schizonepeta tenuifolia flowers and recombinantly expressed. The 4RLS was shown to catalyze the conversion of geranyl diphosphate to form the (+)-enantiomer of limonene, i.e. (4R)-limonene. Comparison with the (4S)-limonene synthase from Perilla frutescens showed high similarity on the amino acid level including an transit peptide, arginine rich domain and a metal cation binding site.
   enzyme: limonene synthase [Abies grandis], encoded by f-Eαbis; evidence: PMID 9618485. Note: (E)-α-Bisabolene synthase is almost exclusively involved in the biosynthesis of the sesquiterpene (E)-α-bisabolene in Abies grandis (Grand Fir). Although the enzyme has been shown to be able to catalyze the cyclization of both geranyl pyrophosphate (GDP) and (2E,6E)-farnesyl pyrophosphate (FDP), producing (4R)-limonene and (E)-α-bisabolene, respectively. However, its cytosolic location (presumed owing to the absence of plastidic targeting sequence) suggests that in vivo only FDP is a likely substrate as GDP is found in plastids. The activity of the enzyme requires a divalent cation cofactor such as Mg2+ or Mn2+.
   enzyme: (4R)-limonene synthase [Carum carvi], gene not recorded; activated by Mn2+; evidence: PMID 9662532. Note: The enzymatic activity of (4R)-limonene synthase was identified in flowers and fruits of Carum carvi. The enzymatic activity was quantified during various stages of fruit development and put into context with the other enzymes of the S-(+)-carvone pathway. It was shown that (4R)-limonene synthase was able to convert geranyl diphosphate to form (4R)-limonene with high regio- and stereospecificity. For activity a divalent metal ion such as Mn2+ was required. The highest activity of the (4R)-limonene synthase was observed in the early stages of fruit development which slowly declined towards fruit maturity. Cell fractionation points to the possibility that the (4R)-limonene synthase of Carum carvi is localized to the leucoplasts.
   enzyme: (R)-limonene synthase [Arabidopsis thaliana], encoded by AT3G25810
   enzyme: (+)-(4R)-limonene synthase [Picea abies], encoded by TPS-Pin; evidence: PMID 15310829. Note: A cDNA clone was isolated from the shoots of Norway spruce (Picea abies L. Karst) seedlings. The cDNA cloned and expressed into E. coli where was tested for its terpene synthase activity in the presence of geranyl pyrophosphate, (2E,6E)-farnesyl pyrophosphate and geranylgeranyl pyrophosphate. Of the three tested substrates, only geranyl pyrophosphate amounted any detectable product. The enzyme predominantly catalyzed the formation (-)-β-pinene (57.1%), (-)-α-pinene (27.4%), (-)-β-phellandrene (11%), β-myrcene (2.1%), and trace amounts of (4R)-limonene (0.7%), (+)-α-pinene (0.7%), (+)-β-pinene (0.6%), (4S)-limonene (0.4%).
   enzyme: (R)-limonene synthase [Picea abies], encoded by TPS-Lim; evidence: PMID 15310829. Note: A cDNA clone was isolated from the shoots of Norway spruce (Picea abies L. Karst) seedlings. The cDNA cloned and expressed into E. coli where it was tested for its terpene synthase activity in the presence of geranyl pyrophosphate, (2E,6E)-farnesyl pyrophosphate and geranylgeranyl pyrophosphate. In the presence of geranyl pyrophosphate, the enzyme predominantly catalyzed the formation (4S)-limonene (87.8%) with small amount of β-myrcene (5.2%), (-)-α-pinene (4.4%), (4R)-limonene (2.1%), and (-)-β-pinene (0.5%).
2. (4R)-limonene + a reduced [NADPH-hemoprotein reductase] + dioxygen => (+)-trans-carveol + an oxidized [NADPH-hemoprotein reductase] + H2O (EC 1.14.14.53; RXN-10746)
   enzyme: (R)-limonene 6-monooxygenase [Carum carvi], gene not recorded; inhibited by clotrimazol, carbon monoxide, cytochrome c; evidence: PMID 9662532. Note: The enzymatic activity of (R)-limonene 6-monooxygenase was identified in flowers and fruits of Carum carvi. The enzymatic activity was quantified during various stages of fruit development and put into context with the other enzymes of the S-(+)-carvone pathway. It was shown that (R)-limonene 6-monooxygenase was able to convert (4R)-limonene to yield (+)-trans-carveol. This reaction appears to be the rate-limiting step of the pathway. The highest activity of the (R)-limonene 6-monooxygenase was observed 10 days after pollination and was generally low before and towards the end of fruit maturity. Cell fractionation points to the location of the (R)-limonene 6-monooxygenase at the endoplasmatic reticulum as all the activity is only found in the microsomal fraction. The (R)-limonene 6-hydroxylase exhibits strict regio- and enantiospecificity and shows all the characteristics of an NADPH-dependent Cytochrome P450 enzyme.
3. (+)-trans-carveol + NAD+ => (+)-carvone + NADH + H+ (EC 1.1.1.275; RXN-9397)
   enzyme: (+)-trans-carveol dehydrogenase [Carum carvi], gene not recorded; activated by NAD+; evidence: PMID 9662532. Note: The enzymatic activity of (+)-trans-carveol dehydrogenase was identified in flowers and fruits of Carum carvi. The enzymatic activity was quantified during various stages of fruit development and put into context with the other enzymes of the S-(+)-carvone pathway. It was shown that (+)-trans-carveol dehydrogenase was able to convert (+)-trans-carveol to yield S-(+)-carvone. The activity of the (+)-trans-carveol dehydrogenase was high throughout fruit development. The enzyme showed an absolute requirement for NADH which could not be replaced by NADPH.

Genes (5): 4RLS, f-Eαbis, AT3G25810, TPS-Pin, TPS-Lim

Identifier: PWY-7443
Pathway class: Monoterpenoid Biosynthesis
Linked pathways: geranyl pyrophosphate -> geranyl pyrophosphate biosynthesis
Expected taxonomic range: asterids
References: PMID 12743755, 17192005, 12743459, 16666709, 9662532, 11305598

Summary:
Monoterpene such as (4R)-limonene, (+)-trans-carveol and S-(+)-carvone are responsible for the characteristic odor of caraway or dill and differ in that context remarkably from the corresponding (-) or (R)-enantiomers found in spearmint to which they confer a more sweetish odor. The biotransformation of the limonene enantiomers can be observed in bacteria, fungi and plants [PMID 12743755] and are scientifically interesting and economically relevant because the elucidation of how the involved regiospecificity can be controlled bears the potential for discovering new reactions and designing more specific drugs [PMID 17192005, 12743459]. Monoterpenes have been shown to possess beneficial effects on human health [PMID 12743459] and are widely used as fragrance and flavor. In addition, monoterpenes such as (4R)-limonene have been reported to act as defense against pest insects and pollinator inductor. Moreover, the final product of the pathway S-(+)-carvone was introduced as an effective sprouting inhibitor of potatoes. The monoterpene S-(+)-carvone highly accumulates in fruits of Carum carvis (caraway) which is extensively used in human food and alcoholic and non-alcoholic drinks. The formation of the (+)-enantiomer of carvone in caraway follows the same steps as elucidated for the (-)-enantiomer in spearmint [PMID 16666709] (see (4R)-carvone biosynthesis). The three step pathway consists of the cyclization of geranyl diphosphate to form (4R)-limonene which is catalyzed by a highly region- and stereospecific (+)-limonene synthase [PMID 9662532, 11305598]. The second step of the pathway is the rate-limiting step of the pathway catalyzed by the (+)-limonene 6-monooxygenase [PMID 9662532] yielding (+)-trans-carveol which in turn is oxidized to S-(+)-carvone by the action of a NAD+-dependent (+)-trans-carveol dehydrogenase |[Bouwmeester99]|. The activity of the enzymes in the pathway are dependent upon the stage of fruit development which may lead either to the accumulation of (4R)-limonene in early or S-(+)-carvone in later phases of fruit maturity |[9662532]|
